Target: CHRAC1
Organism: Homo sapiens
Identifier: Q9NRG0
Protein name: Chromatin accessibility complex protein 1

Regulation collected from pathway and interaction resources:
1. E2F4 (Transcription factor E2F4) regulates transcription of CHRAC1 [HTRIdb, JASPAR, PAZAR, DoRothEA confidence C; PMID 17531812]
2. Binding partners, no direction known: FAM9B [HuRI, IntAct; PMID 25416956, 31515488, 32296183]; POLE3 [HINT, HPRD, HuRI, IntAct, SPIKE; PMID 10880450, 33961781, 21516116, 25416956, 32296183, 16189514]; SMARCA5 [HINT, HPRD, SPIKE; PMID 14759371, 35271311, 12434153, 16189514]

Intercellular roles and location: intracellular